Type: chemical
Organism: Homo sapiens

Targets:
[this chemical] down-regulates FLT4 by chemical inhibition. Other
[this chemical] down-regulates KDR by chemical inhibition. Other
[this chemical] down-regulates KIT by chemical inhibition. Other
[this chemical] down-regulates PDGFRB by chemical inhibition. Other

Regulator: Telatinib
Identifier: CID:9808844